Organism: Homo sapiens
Source: SignaLink pathway

Members (123):
- ACTR2, ACVR1, ACVR1B, ACVR1C, ACVR2B, ACVRL1, AKT1, AMH, AMHR2, AXIN1, BAMBI, BMP15, BMP2, BMP4, BMP6, BMP7, BMP8B, BMPR1A, BMPR1B, BMPR2, CDC42, CHUK, CREB1, CTDNEP1, CTDSP1, CTDSP2, CTNNB1, DAB2, DACT2, DAXX, EIF3I, EIF4E, ERBIN, ESR1, FBXW11, FKBP1A, FOXH1, GDF1, GDF11, GDF5, GDF6, GSK3B, HGS, HIPK2, HOXC8, HYAL2, INHBA, ITCH, ITGB6, ITGB8
- JUN, KAT2A, MAP2K3, MAP2K4, MAP2K6, MAP3K1, MAP3K7, MAPK1, MAPK14, MAPK3, MTMR4, MYC, NEDD4L, NEO1, NODAL, NR3C1, NUP153, NUP214, PAK2, PARD6A, PELI1, PIAS1, PIAS3, PIAS4, PML, PPM1A, PPP1CA, PPP1CC, PPP1R15A, PRMT1, RHOA, RLIM, RNF111, ROR2, RPS6KA4, SH2B1, SIK1, SIRT1, SKI, SKIL, SMAD1, SMAD2, SMAD3, SMAD4, SMAD5, SMAD6, SMAD7, SMURF1, SMURF2, SNIP1
- STAT5A, STAT6, STRAP, SUMO1, SYK, TGFB1, TGFB1I1, TGFB2, TGFB3, TGFBR1, TGFBR2, TGIF1, TRAF6, TRIM33, UBE2O, UCHL5, USP4, WWOX, WWP1, XPO1, YAP1, ZFYVE9, ZRANB2

Category: TGF